4-ethylguaiacol
Homo sapiens, Comparative Toxicogenomics Database, MeSH C084991

4-ethylguaiacol binds to protein:
- ALB (PMID 11334365)
